4-(4-(3-(pyridin-2-yl)-1H-pyrazol-4-yl)pyridin-2-yl)-N-(tetrahydro-2H-pyran-4-yl)benzamide
Rattus norvegicus, Comparative Toxicogenomics Database, MeSH C509927

4-(4-(3-(pyridin-2-yl)-1H-pyrazol-4-yl)pyridin-2-yl)-N-(tetrahydro-2H-pyran-4-yl)benzamide results in decreased activity of protein:
- Tgfbr1 (PMID 16570917)

Interactions in context:
- 4-(4-(3-(pyridin-2-yl)-1H-pyrazol-4-yl)pyridin-2-yl)-N-(tetrahydro-2H-pyran-4-yl)benzamide inhibits the reaction [Dimethylnitrosamine results in increased expression of COL1A1 mRNA] (PMID 16570917)
- 4-(4-(3-(pyridin-2-yl)-1H-pyrazol-4-yl)pyridin-2-yl)-N-(tetrahydro-2H-pyran-4-yl)benzamide inhibits the reaction [Puromycin Aminonucleoside results in increased expression of COL1A1 mRNA] (PMID 16570917)
